Organism: Homo sapiens
Source: CORUM
Purification: anti tag coimmunoprecipitation
Reference: PMID 9499409

Subunits (2):
- CDK9 (cyclin dependent kinase 9): Cyclin-dependent kinase 9
- CCNT2 (cyclin T2): Cyclin-T2

Complex: P-TEFb.2 complex
Cyclin T activates CDK9 in the P-TEFb complex. P-TEFb works as a protein kinase that phosphorylates the C-terminal domain of the RNAPII largest subunit.
Synonyms: transcription elongation factor b.2 complex
Functions: nucleus; DNA-templated transcription elongation; RNA polymerase II CTD heptapeptide repeat kinase activity; positive regulation of DNA-templated transcription
